Lipoprotein biosynthesis (signal peptide cleavage) in Nitrobacter hamburgensis (strain DSM 10229 / NCIMB 13809 / X14)

Class: Protein modification

Member: Lipoprotein signal peptidase, gene lspA (Nham_3163), UniProt Q1QIP9, EC 3.4.23.36
  Release of signal peptides from bacterial membrane prolipoproteins. Hydrolyzes -Xaa-Yaa-Zaa-|-(S,diacylglyceryl)Cys-, in which Xaa is hydrophobic (preferably Leu), and Yaa (Ala or Ser) and Zaa (Gly or Ala) have small, neutral side chains.
  Location: Cell inner membrane; Multi-pass membrane protein
  Function: This protein specifically catalyzes the removal of signal peptides from prolipoproteins.
  Evidence for the pathway: by sequence model
